Equation: dTDP-3-amino-3,6-dideoxy-alpha-D-glucose + 2-oxoglutarate = dTDP-3-dehydro-6-deoxy-alpha-D-glucose + L-glutamate
Participants:
- dTDP-3-amino-3,6-dideoxy-alpha-D-glucose [dTDP-3-azaniumyl-3,6-dideoxy-α-D-glucose(1−)]: CHEBI:63265; formula C16H26N3O14P2, charge -1; SMILES Cc1cn([C@H]2C[C@H](O)[C@@H](COP(=O)([O-])OP(=O)([O-])O[C@H]3O[C@H](C)[C@@H](O)[C@H]([NH3+])[C@H]3O)O2)c(=O)[nH]c1=O
- 2-oxoglutarate [2-oxoglutarate(2−)]: CHEBI:16810; formula C5H4O5, charge -2; SMILES O=C([O-])CCC(=O)C(=O)[O-]
- dTDP-3-dehydro-6-deoxy-alpha-D-glucose [dTDP-3-dehydro-6-deoxy-α-D-glucose(2−)]: CHEBI:63269; formula C16H22N2O15P2, charge -2; SMILES Cc1cn([C@H]2C[C@H](O)[C@@H](COP(=O)([O-])OP(=O)([O-])O[C@H]3O[C@H](C)[C@@H](O)C(=O)[C@H]3O)O2)c(=O)[nH]c1=O
- L-glutamate [L-glutamate(1−)]: CHEBI:29985; formula C5H8NO4, charge -1; SMILES [NH3+][C@@H](CCC(=O)[O-])C(=O)[O-]
Reaction SMILES (left to right): CC1=CN([C@H]2C[C@H](O)[C@@H](COP(=O)([O-])OP(=O)([O-])O[C@H]3O[C@H](C)[C@@H](O)[C@H]([NH3+])[C@H]3O)O2)C(=O)NC1=O.O=C([O-])CCC(=O)C(=O)[O-]>>CC1=CN([C@H]2C[C@H](O)[C@@H](COP(=O)([O-])OP(=O)([O-])O[C@H]3O[C@H](C)[C@@H](O)C(=O)[C@H]3O)O2)C(=O)NC1=O.[NH3+][C@@H](CCC(=O)[O-])C(=O)[O-]
Status: approved, chemically balanced.

Literature: PMID:17209568

Enzyme classification: EC 2.6.1.89, dTDP-3-amino-3,6-dideoxy-alpha-D-glucopyranose transaminase
Cross-references: KEGG R06423; MetaCyc RXN-12810
Rhea entry RHEA:31667.
